rhag (ZFIN:ZDB-GENE-030131-8229)
Organism: Danio rerio
Type: Gene Ontology causal activity model

Annotated activities:
- rhag acts causally upstream of or within urea transport [mutant phenotype: PMID 19279128]
- rhag acts causally upstream of or within ammonium transmembrane transport [mutant phenotype: PMID 19279128]